Equation: [amino-group carrier protein]-C-terminal-gamma-(L-lysyl)-L-glutamate + H2O = [amino-group carrier protein]-C-terminal-L-glutamate + L-lysine
Left side:
- [amino-group carrier protein]-C-terminal-gamma-(L-lysyl)-L-glutamate: GENERIC:9715; reactive part C-terminal-gamma-L-glutamyl-L-lysine group (CHEBI:78526)
- H2O [water]: CHEBI:15377; formula H2O, charge 0; SMILES O
Right side:
- [amino-group carrier protein]-C-terminal-L-glutamate: GENERIC:9693; reactive part C-terminal-L-glutamyl residue (CHEBI:78525)
- L-lysine [L-lysinium(1+)]: CHEBI:32551; formula C6H15N2O2, charge 1; SMILES [NH3+]CCCC[C@H]([NH3+])C(=O)[O-]
Reaction SMILES (left to right): *N[C@@H](CCC(=O)N[C@@H](CCCC[NH3+])C(=O)[O-])C(=O)[O-].[H]O[H]>>*N[C@@H](CCC(=O)[O-])C(=O)[O-].[NH3+]CCCC[C@H]([NH3+])C(=O)[O-]
Status: approved, chemically balanced.

Enzymes curated in Swiss-Prot (18 proteins, 18 organisms):
- Aeropyrum pernix (strain ATCC 700893 / DSM 11879 / JCM 9820 / NBRC 100138 / K1): lysK (Q9YBY3; by sequence model)
- Deinococcus radiodurans (strain ATCC 13939 / DSM 20539 / JCM 16871 / CCUG 27074 / LMG 4051 / NBRC 15346 / NCIMB 9279 / VKM B-1422 / R1): lysK (Q9RUH3; by sequence model)
- Pyrobaculum aerophilum (strain ATCC 51768 / DSM 7523 / JCM 9630 / CIP 104966 / NBRC 100827 / IM2): lysK (Q8ZUG2; by sequence model)
- Pyrococcus abyssi (strain GE5 / Orsay): lysK (Q9V1I3; by sequence model)
- Pyrococcus furiosus (strain ATCC 43587 / DSM 3638 / JCM 8422 / Vc1): lysK (Q8U0B3; by sequence model)
- Pyrococcus horikoshii (strain ATCC 700860 / DSM 12428 / JCM 9974 / NBRC 100139 / OT-3): lysK (O59402; by sequence model)
- Saccharolobus islandicus (strain L.S.2.15 / Lassen #1) (Sulfolobus islandicus): lysK (C3MJ44; by sequence model)
- Saccharolobus islandicus (strain M.14.25 / Kamchatka #1) (Sulfolobus islandicus): lysK (C3MYT6; by sequence model)
- Saccharolobus islandicus (strain M.16.27) (Sulfolobus islandicus): lysK (C3MZU1; by sequence model)
- Saccharolobus islandicus (strain M.16.4 / Kamchatka #3) (Sulfolobus islandicus): lysK (C4KJ24; by sequence model)
- Saccharolobus islandicus (strain Y.G.57.14 / Yellowstone #1) (Sulfolobus islandicus): lysK (C3N866; by sequence model)
- Saccharolobus islandicus (strain Y.N.15.51 / Yellowstone #2) (Sulfolobus islandicus): lysK (C3NF46; by sequence model)
- Saccharolobus solfataricus (strain ATCC 35092 / DSM 1617 / JCM 11322 / P2) (Sulfolobus solfataricus): lysK (Q980W5; by sequence model)
- Sulfolobus acidocaldarius (strain ATCC 33909 / DSM 639 / JCM 8929 / NBRC 15157 / NCIMB 11770): lysK (Q4JAP7; curator inference; PMID:23434852)
- Sulfurisphaera tokodaii (strain DSM 16993 / JCM 10545 / NBRC 100140 / 7) (Sulfolobus tokodaii): lysK (Q976K1; by sequence model)
- Thermococcus kodakarensis (strain ATCC BAA-918 / JCM 12380 / KOD1) (Pyrococcus kodakaraensis (strain KOD1)): lysK (Q5JFW4; by sequence model)
- Thermus thermophilus (strain ATCC 27634 / DSM 579 / HB8): lysK (Q5SHH3; by sequence model)
- Thermus thermophilus (strain ATCC BAA-163 / DSM 7039 / HB27): lysK (Q8VUS5; curator inference; PMID:19620981)

Literature: PMID:11852094, PMID:19620981

Enzyme classification: EC 3.5.1.130, [amino group carrier protein]-lysine hydrolase
Cross-references: MetaCyc RXN-5185; KEGG R09779
Rhea entry RHEA:48684.
